EC 1.1.1.146: 11beta-hydroxysteroid dehydrogenase (BRENDA) (part 6 of 15)

Zhu, Y.; Olson, S.H.; Graham, D.; Patel, G.; Hermanowski-Vosatka, A.; Mundt, S.; Shah, K.; Springer, M.; Thieringer, R.; Wright, S.; Xiao, J.; Zokian, H.; Dragovic, J.; Balkovec, J.M. Phenylcyclobutyl triazoles as selective inhibitors of 11beta-hydroxysteroid dehydrogenase type I (2008), Bioorg. Med. Chem. Lett., 18, 3412-3416.
Organisms: Homo sapiens, Mus musculus
Protein: type I and type II isoforms [Homo sapiens]; type I isoform [Mus musculus]
Substrates and products: cortisone + NADPH + H+ -> cortisol + NADP+ [Mus musculus, Homo sapiens]
Cofactors: NADPH [Mus musculus, Homo sapiens]
Inhibitors (-): 3-(1-phenylcyclobutyl)-5,6,7,8,9,10-hexahydro[1,2,4]triazolo[4,3-a]azocine [Homo sapiens, Mus musculus]; 3-(1-phenylcyclohexyl)-5,6,7,8,9,10-hexahydro[1,2,4]triazolo[4,3-a]azocine [Homo sapiens, Mus musculus]; 3-(1-phenylcyclopentyl)-5,6,7,8,9,10-hexahydro[1,2,4]triazolo[4,3-a]azocine [Homo sapiens, Mus musculus]; 3-(1-phenylcyclopropyl)-5,6,7,8,9,10-hexahydro[1,2,4]triazolo[4,3-a]azocine [Homo sapiens, Mus musculus]; 3-[1-(2,4-dichlorophenyl)cyclopropyl]-5,6,7,8,9,10-hexahydro[1,2,4]triazolo[4,3-a]azocine [Homo sapiens, Mus musculus]; 3-[1-(2-fluorophenyl)cyclobutyl]-5,6,7,8,9,10-hexahydro[1,2,4]triazolo[4,3-a]azocine [Homo sapiens, Mus musculus]; 3-[1-(2-fluorophenyl)cyclopentyl]-5,6,7,8,9,10-hexahydro[1,2,4]triazolo[4,3-a]azocine [Homo sapiens, Mus musculus]; 3-[1-(2-methylphenyl)cyclobutyl]-5,6,7,8,9,10-hexahydro[1,2,4]triazolo[4,3-a]azocine [Homo sapiens, Mus musculus]; 3-[1-(3-fluorophenyl)cyclobutyl]-5,6,7,8,9,10-hexahydro[1,2,4]triazolo[4,3-a]azocine [Homo sapiens, Mus musculus]; 3-[1-(3-methylphenyl)cyclobutyl]-5,6,7,8,9,10-hexahydro[1,2,4]triazolo[4,3-a]azocine [Homo sapiens, Mus musculus]; 3-[1-(3-methylphenyl)cyclopentyl]-5,6,7,8,9,10-hexahydro[1,2,4]triazolo[4,3-a]azocine [Homo sapiens, Mus musculus]; 3-[1-(4-chlorophenyl)-3,3-difluorocyclobutyl]-4,5-dicyclopropyl-4H-1,2,4-triazole [Homo sapiens, Mus musculus]; 3-[1-(4-chlorophenyl)cyclobutyl]-5,6,7,8,9,10-hexahydro[1,2,4]triazolo[4,3-a]azocine [Homo sapiens, Mus musculus]; 3-[1-(4-chlorophenyl)cyclohexyl]-5,6,7,8,9,10-hexahydro[1,2,4]triazolo[4,3-a]azocine [Homo sapiens, Mus musculus]; 3-[1-(4-chlorophenyl)cyclopentyl]-5,6,7,8,9,10-hexahydro[1,2,4]triazolo[4,3-a]azocine [Homo sapiens, Mus musculus]; 3-[1-(4-chlorophenyl)cyclopropyl]-5,6,7,8,9,10-hexahydro[1,2,4]triazolo[4,3-a]azocine [Homo sapiens, Mus musculus]; 3-[1-(4-fluorophenyl)cyclobutyl]-5,6,7,8,9,10-hexahydro[1,2,4]triazolo[4,3-a]azocine [Homo sapiens, Mus musculus]; 3-[1-(4-fluorophenyl)cyclohexyl]-5,6,7,8,9,10-hexahydro[1,2,4]triazolo[4,3-a]azocine [Homo sapiens, Mus musculus]; 3-[1-(4-fluorophenyl)cyclopentyl]-5,6,7,8,9,10-hexahydro[1,2,4]triazolo[4,3-a]azocine [Homo sapiens, Mus musculus]; 3-[1-(4-methylphenyl)cyclobutyl]-5,6,7,8,9,10-hexahydro[1,2,4]triazolo[4,3-a]azocine [Homo sapiens, Mus musculus]; 3-[1-(4-methylphenyl)cyclohexyl]-5,6,7,8,9,10-hexahydro[1,2,4]triazolo[4,3-a]azocine [Homo sapiens, Mus musculus]; 3-[1-(4-methylphenyl)cyclopentyl]-5,6,7,8,9,10-hexahydro[1,2,4]triazolo[4,3-a]azocine [Homo sapiens, Mus musculus]; 3-[1-(4-methylphenyl)cyclopropyl]-5,6,7,8,9,10-hexahydro[1,2,4]triazolo[4,3-a]azocine [Homo sapiens, Mus musculus]; 3-[1-(5,6,7,8,9,10-hexahydro[1,2,4]triazolo[4,3-a]azocin-3-yl)cyclopentyl]phenol [Homo sapiens, Mus musculus]; 3-[1-[2-(trifluoromethyl)phenyl]cyclobutyl]-5,6,7,8,9,10-hexahydro[1,2,4]triazolo[4,3-a]azocine [Homo sapiens, Mus musculus]; 3-[1-[4-(trifluoromethyl)phenyl]cyclobutyl]-5,6,7,8,9,10-hexahydro[1,2,4]triazolo[4,3-a]azocine [Homo sapiens, Mus musculus]; 3-[cis-1-(4-chlorophenyl)-3-fluorocyclobutyl]-4,5-dicyclopropyl-4H-1,2,4-triazole [Homo sapiens, Mus musculus]; 3-[trans-1-(4-chlorophenyl)-3-fluorocyclobutyl]-4,5-dicyclopropyl-4H-1,2,4-triazole [Homo sapiens, Mus musculus]
IC50: 0.000001 mM for 3-[1-(4-chlorophenyl)cyclobutyl]-5,6,7,8,9,10-hexahydro[1,2,4]triazolo[4,3-a]azocine [Mus musculus, Homo sapiens]; 0.000001 mM for 3-[1-(2-fluorophenyl)cyclopentyl]-5,6,7,8,9,10-hexahydro[1,2,4]triazolo[4,3-a]azocine [Mus musculus, Homo sapiens]; 0.000001 mM for 3-(1-phenylcyclobutyl)-5,6,7,8,9,10-hexahydro[1,2,4]triazolo[4,3-a]azocine [Mus musculus, Homo sapiens]; 0.000001 mM for 3-[1-(2-fluorophenyl)cyclobutyl]-5,6,7,8,9,10-hexahydro[1,2,4]triazolo[4,3-a]azocine [Mus musculus, Homo sapiens]; 0.000001 mM for 3-[1-(2-methylphenyl)cyclobutyl]-5,6,7,8,9,10-hexahydro[1,2,4]triazolo[4,3-a]azocine [Mus musculus, Homo sapiens]; 0.000001 mM for 3-[1-(4-methylphenyl)cyclopropyl]-5,6,7,8,9,10-hexahydro[1,2,4]triazolo[4,3-a]azocine [Mus musculus, Homo sapiens]; 0.000001 mM for 3-[1-(4-chlorophenyl)cyclobutyl]-5,6,7,8,9,10-hexahydro[1,2,4]triazolo[4,3-a]azocine (pH and temperature not specified in the publication) [Homo sapiens]; 0.000001 mM for 3-[1-(2-fluorophenyl)cyclopentyl]-5,6,7,8,9,10-hexahydro[1,2,4]triazolo[4,3-a]azocine (pH and temperature not specified in the publication) [Homo sapiens]; 0.000001 mM for 3-(1-phenylcyclobutyl)-5,6,7,8,9,10-hexahydro[1,2,4]triazolo[4,3-a]azocine (pH and temperature not specified in the publication) [Homo sapiens]; 0.000001 mM for 3-[1-(2-fluorophenyl)cyclobutyl]-5,6,7,8,9,10-hexahydro[1,2,4]triazolo[4,3-a]azocine (pH and temperature not specified in the publication) [Homo sapiens]; 0.000001 mM for 3-[1-(2-methylphenyl)cyclobutyl]-5,6,7,8,9,10-hexahydro[1,2,4]triazolo[4,3-a]azocine (pH and temperature not specified in the publication) [Homo sapiens]; 0.000001 mM for 3-[1-(4-methylphenyl)cyclopropyl]-5,6,7,8,9,10-hexahydro[1,2,4]triazolo[4,3-a]azocine (pH and temperature not specified in the publication) [Homo sapiens]; 0.000002 mM for 3-(1-phenylcyclopentyl)-5,6,7,8,9,10-hexahydro[1,2,4]triazolo[4,3-a]azocine [Mus musculus, Homo sapiens]; 0.000002 mM for 3-[1-(4-chlorophenyl)cyclopentyl]-5,6,7,8,9,10-hexahydro[1,2,4]triazolo[4,3-a]azocine [Mus musculus, Homo sapiens]; 0.000002 mM for 3-[1-(4-methylphenyl)cyclopentyl]-5,6,7,8,9,10-hexahydro[1,2,4]triazolo[4,3-a]azocine [Mus musculus, Homo sapiens]; 0.000002 mM for 3-[1-(3-fluorophenyl)cyclobutyl]-5,6,7,8,9,10-hexahydro[1,2,4]triazolo[4,3-a]azocine [Mus musculus, Homo sapiens]; 0.000002 mM for 3-[1-(3-methylphenyl)cyclobutyl]-5,6,7,8,9,10-hexahydro[1,2,4]triazolo[4,3-a]azocine [Mus musculus, Homo sapiens]; 0.000002 mM for 3-[1-(4-methylphenyl)cyclobutyl]-5,6,7,8,9,10-hexahydro[1,2,4]triazolo[4,3-a]azocine [Mus musculus, Homo sapiens]; 0.000002 mM for 3-[1-[4-(trifluoromethyl)phenyl]cyclobutyl]-5,6,7,8,9,10-hexahydro[1,2,4]triazolo[4,3-a]azocine [Mus musculus, Homo sapiens]; 0.000002 mM for 3-[1-(4-chlorophenyl)cyclopropyl]-5,6,7,8,9,10-hexahydro[1,2,4]triazolo[4,3-a]azocine [Mus musculus, Homo sapiens]; 0.000002 mM for 3-[1-(2,4-dichlorophenyl)cyclopropyl]-5,6,7,8,9,10-hexahydro[1,2,4]triazolo[4,3-a]azocine [Mus musculus, Homo sapiens]; 0.000003 mM for 3-[1-(4-fluorophenyl)cyclobutyl]-5,6,7,8,9,10-hexahydro[1,2,4]triazolo[4,3-a]azocine [Mus musculus, Homo sapiens]; 0.000005 mM for 3-[1-[2-(trifluoromethyl)phenyl]cyclobutyl]-5,6,7,8,9,10-hexahydro[1,2,4]triazolo[4,3-a]azocine [Mus musculus, Homo sapiens]; 0.000005 mM for 3-[cis-1-(4-chlorophenyl)-3-fluorocyclobutyl]-4,5-dicyclopropyl-4H-1,2,4-triazole [Mus musculus, Homo sapiens]; 0.000008 mM for 3-(1-phenylcyclobutyl)-5,6,7,8,9,10-hexahydro[1,2,4]triazolo[4,3-a]azocine [Mus musculus, Homo sapiens]; 0.000008 mM for 3-[1-(4-fluorophenyl)cyclopentyl]-5,6,7,8,9,10-hexahydro[1,2,4]triazolo[4,3-a]azocine [Mus musculus, Homo sapiens]; 0.000008 mM for 3-(1-phenylcyclopropyl)-5,6,7,8,9,10-hexahydro[1,2,4]triazolo[4,3-a]azocine [Mus musculus, Homo sapiens]; 0.000008 mM for 3-(1-phenylcyclobutyl)-5,6,7,8,9,10-hexahydro[1,2,4]triazolo[4,3-a]azocine (pH and temperature not specified in the publication) [Mus musculus]; 0.00001 mM for 3-[1-(3-methylphenyl)cyclopentyl]-5,6,7,8,9,10-hexahydro[1,2,4]triazolo[4,3-a]azocine [Mus musculus, Homo sapiens]
IC50: 0.000012 mM for 3-(1-phenylcyclopentyl)-5,6,7,8,9,10-hexahydro[1,2,4]triazolo[4,3-a]azocine [Mus musculus, Homo sapiens]; 0.000013 mM for 3-(1-phenylcyclohexyl)-5,6,7,8,9,10-hexahydro[1,2,4]triazolo[4,3-a]azocine [Mus musculus, Homo sapiens]; 0.000014 mM for 3-[1-(4-chlorophenyl)cyclobutyl]-5,6,7,8,9,10-hexahydro[1,2,4]triazolo[4,3-a]azocine [Mus musculus, Homo sapiens]; 0.000014 mM for 3-[1-(4-chlorophenyl)cyclobutyl]-5,6,7,8,9,10-hexahydro[1,2,4]triazolo[4,3-a]azocine (pH and temperature not specified in the publication) [Mus musculus]; 0.000015 mM for 3-[1-(4-methylphenyl)cyclohexyl]-5,6,7,8,9,10-hexahydro[1,2,4]triazolo[4,3-a]azocine [Mus musculus, Homo sapiens]; 0.000016 mM for 3-[1-(2-fluorophenyl)cyclobutyl]-5,6,7,8,9,10-hexahydro[1,2,4]triazolo[4,3-a]azocine [Mus musculus, Homo sapiens]; 0.000016 mM for 3-[cis-1-(4-chlorophenyl)-3-fluorocyclobutyl]-4,5-dicyclopropyl-4H-1,2,4-triazole [Mus musculus, Homo sapiens]; 0.000016 mM for 3-[1-(2-fluorophenyl)cyclobutyl]-5,6,7,8,9,10-hexahydro[1,2,4]triazolo[4,3-a]azocine (pH and temperature not specified in the publication) [Mus musculus]; 0.000018 mM for 3-[1-(4-fluorophenyl)cyclopentyl]-5,6,7,8,9,10-hexahydro[1,2,4]triazolo[4,3-a]azocine [Mus musculus, Homo sapiens]; 0.000019 mM for 3-[1-(3-fluorophenyl)cyclobutyl]-5,6,7,8,9,10-hexahydro[1,2,4]triazolo[4,3-a]azocine [Mus musculus, Homo sapiens]; 0.000019 mM for 3-[1-(4-methylphenyl)cyclobutyl]-5,6,7,8,9,10-hexahydro[1,2,4]triazolo[4,3-a]azocine [Mus musculus, Homo sapiens]; 0.000022 mM for 3-[trans-1-(4-chlorophenyl)-3-fluorocyclobutyl]-4,5-dicyclopropyl-4H-1,2,4-triazole [Mus musculus, Homo sapiens]; 0.000025 mM for 3-[1-(4-methylphenyl)cyclopentyl]-5,6,7,8,9,10-hexahydro[1,2,4]triazolo[4,3-a]azocine [Mus musculus, Homo sapiens]; 0.000027 mM for 3-[1-(2-fluorophenyl)cyclopentyl]-5,6,7,8,9,10-hexahydro[1,2,4]triazolo[4,3-a]azocine [Mus musculus, Homo sapiens]; 0.000027 mM for 3-[1-(4-fluorophenyl)cyclohexyl]-5,6,7,8,9,10-hexahydro[1,2,4]triazolo[4,3-a]azocine [Mus musculus, Homo sapiens]; 0.000027 mM for 3-[1-(2-fluorophenyl)cyclopentyl]-5,6,7,8,9,10-hexahydro[1,2,4]triazolo[4,3-a]azocine (pH and temperature not specified in the publication) [Mus musculus]; 0.000032 mM for 3-[1-(4-chlorophenyl)cyclohexyl]-5,6,7,8,9,10-hexahydro[1,2,4]triazolo[4,3-a]azocine [Mus musculus, Homo sapiens]; 0.000035 mM for 3-[1-(4-chlorophenyl)-3,3-difluorocyclobutyl]-4,5-dicyclopropyl-4H-1,2,4-triazole [Mus musculus, Homo sapiens]; 0.000037 mM for 3-[1-(4-fluorophenyl)cyclobutyl]-5,6,7,8,9,10-hexahydro[1,2,4]triazolo[4,3-a]azocine [Mus musculus, Homo sapiens]; 0.000038 mM for 3-[trans-1-(4-chlorophenyl)-3-fluorocyclobutyl]-4,5-dicyclopropyl-4H-1,2,4-triazole [Mus musculus, Homo sapiens]; 0.000041 mM for 3-[1-(4-chlorophenyl)cyclopentyl]-5,6,7,8,9,10-hexahydro[1,2,4]triazolo[4,3-a]azocine [Mus musculus, Homo sapiens]; 0.000043 mM for 3-[1-(5,6,7,8,9,10-hexahydro[1,2,4]triazolo[4,3-a]azocin-3-yl)cyclopentyl]phenol [Mus musculus, Homo sapiens]; 0.000052 mM for 3-[1-(3-methylphenyl)cyclobutyl]-5,6,7,8,9,10-hexahydro[1,2,4]triazolo[4,3-a]azocine [Mus musculus, Homo sapiens]; 0.000057 mM for 3-[1-(3-methylphenyl)cyclopentyl]-5,6,7,8,9,10-hexahydro[1,2,4]triazolo[4,3-a]azocine [Mus musculus, Homo sapiens]; 0.000061 mM for 3-[1-(5,6,7,8,9,10-hexahydro[1,2,4]triazolo[4,3-a]azocin-3-yl)cyclopentyl]phenol [Mus musculus, Homo sapiens]; 0.000078 mM for 3-[1-(2-methylphenyl)cyclobutyl]-5,6,7,8,9,10-hexahydro[1,2,4]triazolo[4,3-a]azocine [Mus musculus, Homo sapiens]; 0.000078 mM for 3-[1-(2-methylphenyl)cyclobutyl]-5,6,7,8,9,10-hexahydro[1,2,4]triazolo[4,3-a]azocine (pH and temperature not specified in the publication) [Mus musculus]; 0.0001 mM for 3-(1-phenylcyclohexyl)-5,6,7,8,9,10-hexahydro[1,2,4]triazolo[4,3-a]azocine [Mus musculus, Homo sapiens]; 0.000107 mM for 3-[1-(4-chlorophenyl)-3,3-difluorocyclobutyl]-4,5-dicyclopropyl-4H-1,2,4-triazole [Mus musculus, Homo sapiens]; 0.000115 mM for 3-[1-[4-(trifluoromethyl)phenyl]cyclobutyl]-5,6,7,8,9,10-hexahydro[1,2,4]triazolo[4,3-a]azocine [Mus musculus, Homo sapiens]
IC50: 0.000172 mM for 3-(1-phenylcyclopropyl)-5,6,7,8,9,10-hexahydro[1,2,4]triazolo[4,3-a]azocine [Mus musculus, Homo sapiens]; 0.000199 mM for 3-[1-(2,4-dichlorophenyl)cyclopropyl]-5,6,7,8,9,10-hexahydro[1,2,4]triazolo[4,3-a]azocine [Mus musculus, Homo sapiens]; 0.00023 mM for 3-[1-(4-chlorophenyl)cyclopropyl]-5,6,7,8,9,10-hexahydro[1,2,4]triazolo[4,3-a]azocine [Mus musculus, Homo sapiens]; 0.000332 mM for 3-[1-(4-methylphenyl)cyclopropyl]-5,6,7,8,9,10-hexahydro[1,2,4]triazolo[4,3-a]azocine [Mus musculus, Homo sapiens]; 0.000332 mM for 3-[1-(4-methylphenyl)cyclopropyl]-5,6,7,8,9,10-hexahydro[1,2,4]triazolo[4,3-a]azocine (pH and temperature not specified in the publication) [Mus musculus]; 0.000355 mM for 3-[1-[2-(trifluoromethyl)phenyl]cyclobutyl]-5,6,7,8,9,10-hexahydro[1,2,4]triazolo[4,3-a]azocine [Mus musculus, Homo sapiens]; 0.000374 mM for 3-[1-(4-methylphenyl)cyclohexyl]-5,6,7,8,9,10-hexahydro[1,2,4]triazolo[4,3-a]azocine [Mus musculus, Homo sapiens]; 0.000454 mM for 3-[1-(4-chlorophenyl)cyclohexyl]-5,6,7,8,9,10-hexahydro[1,2,4]triazolo[4,3-a]azocine [Mus musculus, Homo sapiens]; 0.000494 mM for 3-[1-(4-fluorophenyl)cyclohexyl]-5,6,7,8,9,10-hexahydro[1,2,4]triazolo[4,3-a]azocine [Mus musculus, Homo sapiens]
Names used: 11beta-HSD1 [Mus musculus, Homo sapiens]; 11beta-hydroxysteroid dehydrogenase type I [Mus musculus, Homo sapiens]

Sun, D.; Wang, Z.; Di, Y.; Jaen, J.C.; Labelle, M.; Ma, J.; Miao, S.; Sudom, A.; Tang, L.; Tomooka, C.S.; Tu, H.; Ursu, S.; Walker, N.; Yan, X.; Ye, Q.; Powers, J.P. Discovery and initial SAR of arylsulfonylpiperazine inhibitors of 11beta-hydroxysteroid dehydrogenase type 1 (11beta-HSD1) (2008), Bioorg. Med. Chem. Lett., 18, 3513-3516.
Organisms: Homo sapiens, Mus musculus
Protein: 11 beta-hydroxysteroid dehydrogenase type 1 [Homo sapiens]; 11beta-hydroxysteroid dehydrogenase type 1 [Mus musculus]
Substrates and products: 1,2-dehydrocortisone + NADPH -> 1,2-dehydrocortisol + NADP+ [Mus musculus, Homo sapiens]; cortisone + NADPH + H+ -> cortisol + NADP+ [Homo sapiens]
Inhibitors (-): 1-[(2,4-dichlorophenyl)sulfonyl]-4-[3-(trifluoromethyl)pyridin-2-yl]piperazine [Homo sapiens]; 1-[(2-naphthylphenyl)sulfonyl]-4-[3-(trifluoromethyl)pyridin-2-yl]piperazine [Homo sapiens]; 1-[(4-methylphenyl)sulfonyl]-4-[3-(trifluoromethyl)pyridin-2-yl]piperazine [Homo sapiens]; 1-[(4-nitrophenyl)sulfonyl]-4-[3-(trifluoromethyl)pyridin-2-yl]piperazine [Homo sapiens]; 1-[(4-tert-butylphenyl)sulfonyl]-(2R)-2-methyl-4-(4-nitrophenyl)piperazine [Homo sapiens]; 1-[(4-tert-butylphenyl)sulfonyl]-(2R)-2-methyl-4-[3-(trifluoromethyl)pyridin-2-yl]piperazine [Homo sapiens]; 1-[(4-tert-butylphenyl)sulfonyl]-(2S)-2-methyl-4-[3-(trifluoromethyl)pyridin-2-yl]piperazine [Homo sapiens]; 1-[(4-tert-butylphenyl)sulfonyl]-2-methyl-4-[3-(trifluoromethyl)pyridin-2-yl]piperazine [Homo sapiens]; 1-[(4-tert-butylphenyl)sulfonyl]-4-[3-(trifluoromethyl)pyridin-2-yl]piperazine [Homo sapiens]; 1-[(4-tert-butylphenyl)sulfonyl]-5-[3-(trifluoromethyl)pyridin-2-yl]-1,5-diazocane [Homo sapiens]
IC50: 0.000003 mM for 1-[(4-tert-butylphenyl)sulfonyl]-5-[3-(trifluoromethyl)pyridin-2-yl]-1,5-diazocane (pH and temperature not specified in the publication) [Homo sapiens]; 0.000003 mM for 1-[(4-tert-butylphenyl)sulfonyl]-(2R)-2-methyl-4-(4-nitrophenyl)piperazine (pH and temperature not specified in the publication) [Homo sapiens]; 0.000004 mM for 1-[(4-tert-butylphenyl)sulfonyl]-4-[3-(trifluoromethyl)pyridin-2-yl]piperazine (pH and temperature not specified in the publication) [Homo sapiens]; 0.000007 mM for 1-[(2,4-dichlorophenyl)sulfonyl]-4-[3-(trifluoromethyl)pyridin-2-yl]piperazine (pH and temperature not specified in the publication) [Homo sapiens]; 0.000009 mM for 1-[(4-tert-butylphenyl)sulfonyl]-2-methyl-4-[3-(trifluoromethyl)pyridin-2-yl]piperazine (pH and temperature not specified in the publication) [Homo sapiens]; 0.000009 mM for 1-[(4-tert-butylphenyl)sulfonyl]-(2S)-2-methyl-4-[3-(trifluoromethyl)pyridin-2-yl]piperazine (pH and temperature not specified in the publication) [Homo sapiens]; 0.00001 mM for 1-[(4-nitrophenyl)sulfonyl]-4-[3-(trifluoromethyl)pyridin-2-yl]piperazine (pH and temperature not specified in the publication) [Homo sapiens]; 0.000011 mM for 1-[(4-tert-butylphenyl)sulfonyl]-(2R)-2-methyl-4-[3-(trifluoromethyl)pyridin-2-yl]piperazine (pH and temperature not specified in the publication) [Homo sapiens]; 0.000013 mM for 1-[(2-naphthylphenyl)sulfonyl]-4-[3-(trifluoromethyl)pyridin-2-yl]piperazine (pH and temperature not specified in the publication) [Homo sapiens]; 0.000016 mM for 1-[(4-methylphenyl)sulfonyl]-4-[3-(trifluoromethyl)pyridin-2-yl]piperazine (pH and temperature not specified in the publication) [Homo sapiens]
Application: analysis (high-throughput screening for potent and selective inhibitors of 11beta-hydroxysteroid dehydrogenase type I) [Mus musculus, Homo sapiens]

Ahmed, A.; Saksena, S.; Sherlock, M.; Olliff, S.P.; Elias, E.; Stewart, P.M. Induction of hepatic 11beta-hydroxysteroid dehydrogenase type 1 in patients with alcoholic liver disease (2008), Clin. Endocrinol. (Oxf.), 68, 898-903.
Organisms: Homo sapiens
Protein: patients with alcoholic liver disease
Source tissue: blood (samples from hepatic, renal and peripheral veins)
Application: medicine (significant induction of 11beta-hydroxysteroid dehydrogenase type 1 gene expression and activity in patients with alcoholic liver disease during long-term and short-term abstinence from alcohol)

Marcolongo, P.; Piccirella, S.; Senesi, S.; Wunderlich, L.; Gerin, I.; Mandl, J.; Fulceri, R.; Banhegyi, G.; Benedetti, A. The glucose-6-phosphate transporter-hexose-6-phosphate dehydrogenase-11beta-hydroxysteroid dehydrogenase type 1 system of the adipose tissue (2007), Endocrinology, 148, 2487-2495.
Organisms: Rattus norvegicus
Localisation: microsome (co-localization of 11beta-hydroxysteroid dehydrogenase and glucose-6-phosphate transporter)
Source tissue: adipocyte (epididymal fat, presence of a functional glucose-6-phosphate-transporter hexose-6-phosphate dehydrogenase 11beta-hydroxysteroid dehydrogenase type 1 system); epididymis (epididymal fat, presence of a functional glucose-6-phosphate-transporter hexose-6-phosphate dehydrogenase 11beta-hydroxysteroid dehydrogenase type 1 system)

Kim, K.W.; Wang, Z.; Busby, J.; Tsuruda, T.; Chen, M.; Hale, C.; Castro, V.M.; Svensson, S.; Nybo, R.; Xiong, F.; Wang, M. The selectivity of tyrosine 280 of human 11beta-hydroxysteroid dehydrogenase type 1 in inhibitor binding (2007), FEBS Lett., 581, 995-999.
Organisms: Homo sapiens
Protein: HSD11B1 (P28845)
Substrates and products: 11-dehydrocorticosterone + NADPH <=> corticosterone + NADP+; cortisol + NADP+ <=> cortisone + NADPH; cortisone + NADPH + H+ <=> cortisol + NADP+
Cofactors: NADP+; NADPH
Variants: Y280A (wild-type and mutant enzyme exhibit similar Km values for either cortisone or 11-dehydrocorticosterone. About 10fold increase in IC50-value for glycyrrhetinic acid); Y280F (wild-type and mutant enzyme exhibit similar Km values for either cortisone or 11-dehydrocorticosterone. About 6fold increase in IC50-value for glycyrrhetinic acid); Y280S (wild-type and mutant enzyme exhibit similar Km values for either cortisone or 11-dehydrocorticosterone. 100% increase in IC50-value for glycyrrhetinic acid)
Cloning: expression inEscherichia coli of N-terminally deleted gene, amino acids 24-292, with an N-terminal His-tag

Kim, J.; Temple, K.A.; Jones, S.A.; Meredith, K.N.; Basko, J.L.; Brady, M.J. Differential modulation of 3T3-L1 adipogenesis mediated by 11beta-hydroxysteroid dehydrogenase-1 levels (2007), J. Biol. Chem., 282, 11038-11046.
Organisms: Mus musculus
Source tissue: 3T3-L1 cell (differentiation of cells causes a strong increase in 11beta-hydroxysteroid dehydrogenase protein levels, occuring late in the differentiation protocol. Reduction of 11beta-hydroxysteroid dehydrogenase activity in 3T3-L1 fibroblasts, achieved by pharmacological inhibition or adenovirally mediated delivery of short hairpin RNA constructs, specifically blocks the ability of inactive glucocorticoids to drive 3T3-L1 differentiation. Even modest increases in exogenous 11beta-hydroxysteroid dehydrogenase expression in 3T3-L1 fibroblasts, to levels comparable with endogenous 1 11beta-hydroxysteroid dehydrogenase in differentiated 3T3-L1 adipocytes, are sufficient to block adipogenesis)
Application: medicine (differentiation of cells causes a strong increase in 11beta-hydroxysteroid dehydrogenase protein levels, occuring late in the differentiation protocol. Reduction of 11beta-hydroxysteroid dehydrogenase activity in 3T3-L1 fibroblasts, achieved by pharmacological inhibition or adenovirally mediated delivery of short hairpin RNA constructs, specifically blocks the ability of inactive glucocorticoids to drive 3T3-L1 differentiation. Even modest increases in exogenous 11beta-hydroxysteroid dehydrogenase expression in 3T3-L1 fibroblasts, to levels comparable with endogenous 1 11beta-hydroxysteroid dehydrogenase in differentiated 3T3-L1 adipocytes, are sufficient to block adipogenesis)

Walker, E.A.; Ahmed, A.; Lavery, G.G.; Tomlinson, J.W.; Kim, S.Y.; Cooper, M.S.; Ride, J.P.; Hughes, B.A.; Shackleton, C.H.; McKiernan, P.; Elias, E.; Chou, J.Y.; Stewart, P.M. 11beta-Hydroxysteroid dehydrogenase type 1 regulation by intracellular glucose 6-phosphate provides evidence for a novel link between glucose metabolism and hypothalamo-pituitary-adrenal axis function (2007), J. Biol. Chem., 282, 27030-27036.
Organisms: Homo sapiens, Mus musculus
Protein: patients with glycogen storage disease type 1a or type 1b [Homo sapiens]
Localisation: microsome [Mus musculus]
Source tissue: liver [Mus musculus]
Application: medicine (significant decrease in 11beta-hydroxysteroid dehydrogenase reductase activity in mice with glycogen storage disease type 1b, whereas mice with glycogen storage disease type 1a show a marked increase in enzyme activity) [Mus musculus]; medicine (significant decrease in 11beta-hydroxysteroid dehydrogenase reductase activity in patients with glycogen storage disease type 1b, whereas patients with glycogen storage disease type 1a show a marked increase in enzyme activity) [Homo sapiens]

Bujalska, I.J.; Durrani, O.M.; Abbott, J.; Onyimba, C.U.; Khosla, P.; Moosavi, A.H.; Reuser, T.T.; Stewart, P.M.; Tomlinson, J.W.; Walker, E.A.; Rauz, S. Characterisation of 11beta-hydroxysteroid dehydrogenase 1 in human orbital adipose tissue: a comparison with subcutaneous and omental fat (2007), J. Endocrinol., 192, 279-288.
Organisms: Homo sapiens
Source tissue: adipose tissue (11beta-hydroxysteroid dehydrogenase mRNA level together with the markers of late adipocyte differentiation are significantly lower in orbital adipose tissue than in subcutaneous tissue. In primary cultures of orbital preadipocytes, there is predominant 11beta-hydroxysteroid dehydrogenase 1 oxoreductase activity with minimal dehydrogenase activity. Orbital adipocytes are smaller, less differentiated and express low levels of 11beta-hydroxysteroid dehydrogenase, but abundant glucocorticoid receptor compared with subcutaneous omental depots)

Johansson, L.; Fotsch, C.; Bartberger, M.D.; Castro, V.M.; Chen, M.; Emery, M.; Gustafsson, S.; Hale, C.; Hickman, D.; Homan, E.; Jordan, S.R.; Komorowski, R.; Li, A.; McRae, K.; Moniz, G.; Matsumoto, G.; Orihuela, C.; Palm, G.; Veniant, M.; Wang, M.; Williams, M.; Zhang, J. 2-amino-1,3-thiazol-4(5H)-ones as potent and selective 11beta-hydroxysteroid dehydrogenase type 1 inhibitors: enzyme-ligand co-crystal structure and demonstration of pharmacodynamic effects in C57Bl/6 mice (2008), J. Med. Chem., 51, 2933-2943.
Organisms: Homo sapiens
Protein: HSD11B1 (P28845)
Substrates and products: cortisone + NADPH + H+ <=> cortisol + NADP+
Cofactors: NADP+
Inhibitors (-): (+/-)-2-((cyclohexylmethyl)amino)-5-ethyl-5-methyl-1,3-thiazol-4-(5H)-one (inhibitor for isozyme 11beta-HSD1, but not for isozyme 11beta-HSD2); (+/-)-2-((cyclohexylmethyl)amino)-5-methyl-5-propyl-1,3-thiazol-4-(5H)-one (inhibitor for isozyme 11beta-HSD1, but not for isozyme 11beta-HSD2); (+/-)-2-(1-adamantylamino)-5-ethyl-5-methyl-1,3-thiazol-4-(5H)-one (inhibitor for isozyme 11beta-HSD1, but not for isozyme 11beta-HSD2); (+/-)-2-(1-adamantylamino)-5-methyl-5-propyl-1,3-thiazol-4-(5H)-one (inhibitor for isozyme 11beta-HSD1, but not for isozyme 11beta-HSD2); (+/-)-2-(cycloheptylamino)-5-ethyl-5-methyl-1,3-thiazol-4-(5H)-one (inhibitor for isozyme 11beta-HSD1, but not for isozyme 11beta-HSD2); (+/-)-2-(cycloheptylamino)-5-methyl-5-propyl-1,3-thiazol-4-(5H)-one (inhibitor for isozyme 11beta-HSD1, but not for isozyme 11beta-HSD2); (+/-)-2-(cyclohexylamino)-5-ethyl-5-methyl-1,3-thiazol-4-(5H)-one (inhibitor for isozyme 11beta-HSD1, but not for isozyme 11beta-HSD2); (+/-)-2-(cyclohexylamino)-5-methyl-5-propyl-1,3-thiazol-4-(5H)-one (inhibitor for isozyme 11beta-HSD1, but not for isozyme 11beta-HSD2); (+/-)-2-(cyclooctylamino)-5-ethyl-5-methyl-1,3-thiazol-4-(5H)-one (inhibitor for isozyme 11beta-HSD1, but not for isozyme 11beta-HSD2); (+/-)-2-(cyclooctylamino)-5-methyl-5-propyl-1,3-thiazol-4-(5H)-one (inhibitor for isozyme 11beta-HSD1, but not for isozyme 11beta-HSD2); (+/-)-5-ethyl-5-methyl-2-(1-norbornylamino)-1,3-thiazol-4-(5H)-one (inhibitor for isozyme 11beta-HSD1, but not for isozyme 11beta-HSD2); (+/-)-5-ethyl-5-methyl-2-(3-noradamantylamino)-1,3-thiazol-4-(5H)-one (inhibitor for isozyme 11beta-HSD1, but not for isozyme 11beta-HSD2); (+/-)-5-ethyl-5-methyl-2-(7-norbornylamino)-1,3-thiazol-4-(5H)-one (inhibitor for isozyme 11beta-HSD1, but not for isozyme 11beta-HSD2); (+/-)-5-ethyl-5-methyl-2-[(2,2,3,3-tetramethylcyclopropyl)amino]-1,3-thiazol-4-(5H)-one (inhibitor for isozyme 11beta-HSD1, but not for isozyme 11beta-HSD2); (+/-)-5-methyl-2-(1-norbornylamino)-5-propyl-1,3-thiazol-4-(5H)-one (inhibitor for isozyme 11beta-HSD1, but not for isozyme 11beta-HSD2); (+/-)-5-methyl-2-(3-noradamantylamino)-5-propyl-1,3-thiazol-4-(5H)-one (inhibitor for isozyme 11beta-HSD1, but not for isozyme 11beta-HSD2); (+/-)-5-methyl-2-(7-norbornylamino)-5-propyl-1,3-thiazol-4-(5H)-one (inhibitor for isozyme 11beta-HSD1, but not for isozyme 11beta-HSD2); (+/-)-5-methyl-5-propyl-2-[(2,2,3,3-tetramethylcyclopropyl)amino]-1,3-thiazol-4-(5H)-one (inhibitor for isozyme 11beta-HSD1, but not for isozyme 11beta-HSD2); 2-(1-adamantylamino)-1-thia-3-azaspiro[4.4]non-2-en-4-one (inhibitor for isozyme 11beta-HSD1, but not for isozyme 11beta-HSD2); 2-(1-adamantylamino)-5,5-diethyl-1,3-thiazol-4-(5H)-one (inhibitor for isozyme 11beta-HSD1, but not for isozyme 11beta-HSD2); 2-(3-noradamantylamino)-1-thia-3-azaspiro[4.4]non-2-en-4-one (inhibitor for isozyme 11beta-HSD1, but not for isozyme 11beta-HSD2); 2-(cyclooctylamino)-1-thia-3-azaspiro[4.4]non-2-en-4-one (inhibitor for isozyme 11beta-HSD1, but not for isozyme 11beta-HSD2); 2-(cyclooctylamino)-5,5-diethyl-1,3-thiazol-4-(5H)-one (inhibitor for isozyme 11beta-HSD1, but not for isozyme 11beta-HSD2); 5,5-diethyl-2-(3-noradamantylamino)-1,3-thiazol-4-(5H)-one (inhibitor for isozyme 11beta-HSD1, but not for isozyme 11beta-HSD2)
Ki: 0.000003 mM for 2-(3-noradamantylamino)-1-thia-3-azaspiro[4.4]non-2-en-4-one (pH and temperature not specified in the publication); 0.000012 mM for (+/-)-5-methyl-2-(3-noradamantylamino)-5-propyl-1,3-thiazol-4-(5H)-one (pH and temperature not specified in the publication); 0.000013 mM for (+/-)-5-ethyl-5-methyl-2-(3-noradamantylamino)-1,3-thiazol-4-(5H)-one (pH and temperature not specified in the publication); 0.000013 mM for 5,5-diethyl-2-(3-noradamantylamino)-1,3-thiazol-4-(5H)-one (pH and temperature not specified in the publication); 0.000014 mM for 2-(cyclooctylamino)-1-thia-3-azaspiro[4.4]non-2-en-4-one (pH and temperature not specified in the publication); 0.00002 mM for 2-(1-adamantylamino)-5,5-diethyl-1,3-thiazol-4-(5H)-one (pH and temperature not specified in the publication); 0.000024 mM for (+/-)-2-(1-adamantylamino)-5-ethyl-5-methyl-1,3-thiazol-4-(5H)-one (pH and temperature not specified in the publication); 0.000024 mM for (+/-)-2-(1-adamantylamino)-5-methyl-5-propyl-1,3-thiazol-4-(5H)-one (pH and temperature not specified in the publication); 0.000025 mM for (+/-)-5-methyl-2-(1-norbornylamino)-5-propyl-1,3-thiazol-4-(5H)-one (pH and temperature not specified in the publication); 0.000026 mM for 2-(cyclooctylamino)-5,5-diethyl-1,3-thiazol-4-(5H)-one (pH and temperature not specified in the publication); 0.000028 mM for (+/-)-2-(cyclooctylamino)-5-methyl-5-propyl-1,3-thiazol-4-(5H)-one (pH and temperature not specified in the publication); 0.000028 mM for 2-(1-adamantylamino)-1-thia-3-azaspiro[4.4]non-2-en-4-one (pH and temperature not specified in the publication); 0.000032 mM for (+/-)-2-(cycloheptylamino)-5-methyl-5-propyl-1,3-thiazol-4-(5H)-one (pH and temperature not specified in the publication); 0.000034 mM for (+/-)-2-((cyclohexylmethyl)amino)-5-methyl-5-propyl-1,3-thiazol-4-(5H)-one (pH and temperature not specified in the publication); 0.000038 mM for (+/-)-5-methyl-5-propyl-2-[(2,2,3,3-tetramethylcyclopropyl)amino]-1,3-thiazol-4-(5H)-one (pH and temperature not specified in the publication); 0.000047 mM for (+/-)-2-(cyclooctylamino)-5-ethyl-5-methyl-1,3-thiazol-4-(5H)-one (pH and temperature not specified in the publication); 0.000055 mM for (+/-)-2-(cyclohexylamino)-5-methyl-5-propyl-1,3-thiazol-4-(5H)-one (pH and temperature not specified in the publication); 0.000058 mM for (+/-)-5-ethyl-5-methyl-2-[(2,2,3,3-tetramethylcyclopropyl)amino]-1,3-thiazol-4-(5H)-one (pH and temperature not specified in the publication); 0.000064 mM for (+/-)-2-((cyclohexylmethyl)amino)-5-ethyl-5-methyl-1,3-thiazol-4-(5H)-one (pH and temperature not specified in the publication); 0.000073 mM for (+/-)-5-ethyl-5-methyl-2-(1-norbornylamino)-1,3-thiazol-4-(5H)-one (pH and temperature not specified in the publication); 0.000082 mM for (+/-)-2-(cycloheptylamino)-5-ethyl-5-methyl-1,3-thiazol-4-(5H)-one (pH and temperature not specified in the publication); 0.000126 mM for (+/-)-2-(cyclohexylamino)-5-ethyl-5-methyl-1,3-thiazol-4-(5H)-one (pH and temperature not specified in the publication); 0.000149 mM for (+/-)-5-methyl-2-(7-norbornylamino)-5-propyl-1,3-thiazol-4-(5H)-one (pH and temperature not specified in the publication); 0.000372 mM for (+/-)-5-ethyl-5-methyl-2-(7-norbornylamino)-1,3-thiazol-4-(5H)-one (pH and temperature not specified in the publication)
Crystal structure: 11beta-HSD1 (24-292) C272S mutant, hanging drop vapour diffusion method, using 25% (w/v) PEG 3350, 0.2 M ammonium acetate, and 0.1 M sodium citrate buffer (pH 5.6)
Cloning: the 11beta-HSD1 enzyme is expressed in Escherichia coli
Names used: 11beta-HSD1; 11beta-hydroxysteroid dehydrogenase type 1

Julian, L.D.; Wang, Z.; Bostick, T.; Caille, S.; Choi, R.; Degraffenreid, M.; Di, Y.; He, X.; Hungate, R.W.; Jaen, J.C.; Liu, J.; Monshouwer, M.; McMinn, D.; Rew, Y.; Sudom, A.; Sun, D.; Tu, H.; Ursu, S.; Walker, N.; Yan, X.; Ye, Q.; Powers, J.P. Discovery of novel, potent benzamide inhibitors of 11beta-hydroxysteroid dehydrogenase type 1 (11beta-HSD1) exhibiting oral activity in an enzyme inhibition ex vivo model (2008), J. Med. Chem., 51, 3953-3960.
Organisms: Homo sapiens, Macaca fascicularis
Protein: HSD11B1 (P28845) (type I isoform; HSD11B1 (P28845): type I isoform) [Homo sapiens]
Substrates and products: 1,2-dehydrocortisone + NADPH -> 1,2-dehydrocortisol + NADP+ [Homo sapiens, Macaca fascicularis]; cortisone + NADPH + H+ -> cortisol + NADP+ [Homo sapiens]
Inhibitors (-): N-cyclohexyl-N-cyclopropyl-4-[(2S)-1,1,1-trifluoro-2-hydroxypropan-2-yl]benzamide [Homo sapiens]; N-cyclohexyl-N-ethyl-4-[(2S)-1,1,1-trifluoro-2-hydroxypropan-2-yl]benzamide [Homo sapiens]; N-[4(4-cyanophenyl)cyclohexyl]-N-cyclopropyl-4-[(2S)-1,1,1-trifluoro-2-hydroxypropan-2-yl]benzamide [Homo sapiens]; N-[4-(3-cyanopropyl)cyclohexyl]-N-cyclopropyl-4-[(2S)-1,1,1-trifluoro-2-hydroxypropan-2-yl]benzamide [Homo sapiens]; N-[4-(3-pyridyl)cyclohexyl]-N-cyclopropyl-4-[(2S)-1,1,1-trifluoro-2-hydroxypropan-2-yl]benzamide [Homo sapiens]
IC50: 0.0000007 mM for N-[4(4-cyanophenyl)cyclohexyl]-N-cyclopropyl-4-[(2S)-1,1,1-trifluoro-2-hydroxypropan-2-yl]benzamide (pH and temperature not specified in the publication) [Homo sapiens]; 0.0000007 mM for N-[4-(3-cyanopropyl)cyclohexyl]-N-cyclopropyl-4-[(2S)-1,1,1-trifluoro-2-hydroxypropan-2-yl]benzamide (pH and temperature not specified in the publication) [Homo sapiens]; 0.0000008 mM for N-cyclohexyl-N-cyclopropyl-4-[(2S)-1,1,1-trifluoro-2-hydroxypropan-2-yl]benzamide (pH and temperature not specified in the publication) [Homo sapiens]; 0.0000014 mM for N-[4-(3-pyridyl)cyclohexyl]-N-cyclopropyl-4-[(2S)-1,1,1-trifluoro-2-hydroxypropan-2-yl]benzamide (pH and temperature not specified in the publication) [Homo sapiens]; 0.0000017 mM for N-cyclohexyl-N-ethyl-4-[(2S)-1,1,1-trifluoro-2-hydroxypropan-2-yl]benzamide (pH and temperature not specified in the publication) [Homo sapiens]